Pathogenic mechanisms of the cGAS-STING pathway in aging-related diseases
The cGAS-STING pathway in senescence and aging-related diseases: mechanisms and therapeutic opportunities. Shiqing Tan, et al. Cell Commun Signal. 2026;24(NA). PMC13170000, F7

Pathogenic mechanisms of the cGAS-STING pathway in aging-related diseases. This illustration summarizes the central role of the cGAS-STING signaling pathway in the pathogenesis and progression of multiple aging-related diseases. Cardiovascular Diseases: Aging and related pathological stimuli induce the release of nuclear DNA and mtDNA from endothelial cells, activating the cGAS-STING pathway. This subsequently inhibits endothelial nitric oxide synthase (eNOS) function, exacerbating inflammatory responses and endothelial dysfunction, and ultimately promoting the development of atherosclerosis. Metabolic Diseases: Under metabolic stress, β-cells release mtDNA and activate cGAS-STING signaling, triggering cellular senescence and local inflammatory responses. This leads to β-cell dysfunction and impaired insulin secretion. Osteoarticular Disorders: Mechanical overload upregulates the expression of mechanosensitive ion channels Piezo1 and TRPM2 in chondrocytes, inducing Ca2⁺ influx and mitochondrial calcium overload. This subsequently causes mtDNA leakage into the cytoplasm, activating the cGAS-STING pathway, which drives cellular senescence, inflammation, and cartilage degeneration. Ophthalmic Diseases: Pathological stimuli promote the release of nuclear DNA and mtDNA in ocular cells, activating cGAS-STING signaling and initiating an inflammatory cascade. Heterochromatin loss further amplifies this pathway activity, resulting in ocular surface damage, retinal ganglion cell degeneration, and senescence of retinal pigment epithelial cells, thereby accelerating disease progression
